Type: chemical
Organism: Homo sapiens

Targets:
1. [this chemical] down-regulates the activity of HRH1 by chemical inhibition. PMID 8935801
2. [this chemical] down-regulates the activity of HTR1A by chemical inhibition. PMID 8935801
3. [this chemical] down-regulates the activity of HTR1D by chemical inhibition. PMID 8935801
4. [this chemical] down-regulates the activity of HTR1E by chemical inhibition. PMID 8935801
5. [this chemical] down-regulates the activity of HTR2A by chemical inhibition. PMID 8935801

Regulator: 8-[4,4-bis(4-fluorophenyl)butyl]-1-phenyl-1,3,8-triazaspiro[4.5]decan-4-one
Identifier: CHEBI:93369